Wnt signaling pathway
Development of small molecules targeting the Wnt pathway for the treatment of colon cancer: a high-throughput screening approach. Wei Chen, et al. Am J Physiol Gastrointest Liver Physiol. 2010 Aug;299(2):G293-G300. PMC2928541, F2

Wnt signaling pathway. In the absence of Wnt, cytosolic β-catenin is phosphorylated by GSK3β. Adenomatous polyposis coli (APC) and axin complex with GSK3β and β-catenin to enhance this destruction process. Phosphorylated β-catenin is recognized by the ubiquitin ligase βTrCP, ubiquinated, and degraded. Hence the Wnt signaling is in an “off” state (left). Wnts bind both Frizzled and LRP5/6 receptors to initiate GRK5/6-mediated LRP phosphorylation as well as dishevelled/β-arrestin-mediated Frizzled internalization. Dishevelled membrane translocation and phosphorylation leads to dissociation of the axin/APC/GSK3β destruction complex. Hence β-catenin phosphorylation is inhibited and it accumulates in the cytosol. The accumulated cytosolic β-catenin translocates into the nucleus to bind to LEF/TCFs cotranscription factors, which results in the Wnt-responsive gene transcription (right). Fzd, Frizzled; GBP, GSK3β binding proteins; DVL, Dishevelled; βarr, β-arrestin; GRK, G protein-coupled receptor kinase.

Possible Homo sapiens genes, matched automatically to the figure's text: GSK3A, APC, CTNNB1
